Organism: Burkholderia cenocepacia (strain HI2424)

Member: Acyl carrier protein, gene acpP (Bcen2424_1124), UniProt A0K5U9
  Location: Cytoplasm
  Function: Carrier of the growing fatty acid chain in fatty acid biosynthesis.
  Evidence for the pathway: by sequence model
Member: Beta-ketoacyl-[acyl-carrier-protein] synthase III, gene fabH (Bcen2424_1121), UniProt A0K5U6, EC 2.3.1.180
  malonyl-[ACP] + acetyl-CoA + H(+) = 3-oxobutanoyl-[ACP] + CO2 + CoA [RHEA:12080]
  Location: Cytoplasm
  Evidence for the pathway: by sequence model
Member: Enoyl-[acyl-carrier-protein] reductase [NADH], gene fabV (Bcen2424_5454), UniProt A0B3G1, EC 1.3.1.9
  a 2,3-saturated acyl-[ACP] + NAD(+) = a (2E)-enoyl-[ACP] + NADH + H(+) [RHEA:10240]
  Evidence for the pathway: by sequence model

Pathway: fatty acid biosynthesis (lipid metabolism) in Burkholderia cenocepacia (strain HI2424).
